toluene degradation to 2-hydroxypentadienoate I (via o-cresol) (MetaCyc pathway; reactions matched in BKMS-react)

1. toluene + NADH + H+ + O2 = 2-methylphenol + NAD+ + H2O
   enzyme: toluene 2-monooxygenase (EC 1.14.13.243)
   note: natural substrates
   ids: KEGG R03560; MetaCyc TOLUENE-2-MONOOXYGENASE-RXN; BRENDA BR52669
2. (2Z,4E)-2-hydroxy-6-oxohepta-2,4-dienoate + H2O = (2Z)-2-hydroxypenta-2,4-dienoate + acetate
   enzyme: 2-hydroxy-6-oxohepta-2,4-dienoate hydrolase (EC 3.7.1.25)
   note: natural substrates
   ids: MetaCyc 2-OH-6-OXOHEPTA-2-4-DIENOATE-HYDR-RXN; BRENDA BR52750
3. 2-methylphenol + NADH + H+ + O2 = 3-methylcatechol + NAD+ + H2O
   enzyme: toluene 4-monooxygenase (EC 1.14.13.236); toluene 2-monooxygenase (EC 1.14.13.243); 2-hydroxybiphenyl 3-monooxygenase (EC 1.14.13.44); phenol 2-monooxygenase (NADPH) (EC 1.14.13.7)
   note: natural substrates
   ids: KEGG R03608; MetaCyc O-CRESOL-METHYLCATECHOL-RXN; BRENDA BR52670
4. 3-methylcatechol + O2 = 2-hydroxy-6-oxohepta-2,4-dienoate
   enzyme:  (EC 1.13.11); 3-carboxyethylcatechol 2,3-dioxygenase (EC 1.13.11.16) [Escherichia coli K-12 mhpB]; catechol 2,3-dioxygenase (EC 1.13.11.2) [Bacillus subtilis subsp. subtilis str. 168 catE]; biphenyl-2,3-diol 1,2-dioxygenase (EC 1.13.11.39); 1,2-dihydroxynaphthalene dioxygenase (EC 1.13.11.56)
   note: natural substrates
   ids: KEGG R04089; MetaCyc CATECHOL-2-3-DIOXYGENASE-RXN; SABIO-RK 3817; BRENDA BS260802,BS422529
Gene names in square brackets are Swiss-Prot proteins with that EC number.